# Tsn-Tsnax complex
Organism: Rattus norvegicus
Source: CORUM 5.0

Subunits:
1. Tsn
2. Tsnax